One subsystem of iCstr1197FB23 (BioModels MODEL2304270003), a genome-scale metabolic model of Corynebacterium striatum: 20 reactions and 8 genes.

reaction | equation | compartment | EC | gene rule | PMID
Acetyl-CoA C-acetyltransferase | 2 Acetyl-CoA <=> Acetoacetyl-CoA + Coenzyme A | default | 2.3.1.9 | I6J27_13075 or I6J27_03700 | -
3-hydroxyacyl-CoA dehydrogenase (acetoacetyl-CoA) | Acetoacetyl-CoA + H+ + Nicotinamide adenine dinucleotide - reduced <=> (S)-3-Hydroxybutanoyl-CoA + Nicotinamide adenine dinucleotide | default | 1.1.1.35 | I6J27_03690 | -
3-hydroxyacyl-CoA dehydratase (3-hydroxybutanoyl-CoA) | (S)-3-Hydroxybutanoyl-CoA <=> Crotonoyl-CoA + H2O | default | 4.2.1.150, 4.2.1.17, 4.2.1.55 | I6J27_03695 or I6J27_03705 | -
3-hydroxyacyl-CoA dehydrogenase (acetoacetyl-CoA) | (S)-3-Hydroxybutanoyl-CoA + Nicotinamide adenine dinucleotide => Acetoacetyl-CoA + H+ + Nicotinamide adenine dinucleotide - reduced | default | 1.1.1.35 | I6J27_03690 | -
Acyl-CoA dehydrogenase (butanoyl-CoA) | Butanoyl-CoA + Flavin adenine dinucleotide oxidized => Crotonoyl-CoA + Flavin adenine dinucleotide reduced + 2 H+ | default | 1.3.3.6, 1.3.8.1, 1.3.8.7, 1.3.99.-, 1.3.99.3 | - | -
Fatty acid  CoA ligase  hexadecanoate | ATP + Coenzyme A + Hexadecanoate (n-C16:0) => AMP + Palmitoyl-CoA (n-C16:0CoA) + Diphosphate | default | 6.2.1.3 | I6J27_01040 | -
Glutaryl-CoA synthetase | ATP + Coenzyme A + Glutarate => ADP + Glutaryl-CoA mitochondria + Phosphate | default | 6.2.1.6 | - | -
Glutaryl-CoA dehydrogenase (citosol) | Flavin adenine dinucleotide oxidized + Glutaryl-CoA mitochondria => Crotonoyl-CoA + CO2 + Flavin adenine dinucleotide reduced + H+ | default | 1.3.8.6, 1.3.99.7 | I6J27_13090 | -
3-hydroxyacyl-CoA dehydrogenase (3-oxohexanoyl-CoA) | 3-Oxohexanoyl-CoA + H+ + Nicotinamide adenine dinucleotide - reduced <=> (S)-3-Hydroxyhexanoyl-CoA + Nicotinamide adenine dinucleotide | default | 1.1.1.211, 1.1.1.35 | I6J27_13080 or I6J27_03690 | -
3-hydroxyacyl-CoA dehydratase (3-hydroxyhexanoyl-CoA) | (S)-3-Hydroxyhexanoyl-CoA <=> H2O + Trans-Hex-2-enoyl-CoA | default | 4.2.1.17, 4.2.1.74 | I6J27_03695 or I6J27_03705 | -
3-hydroxyacyl-CoA dehydrogenase (3-oxooctanoyl-CoA) | 3-Oxooctanoyl-CoA + H+ + Nicotinamide adenine dinucleotide - reduced <=> (S)-3-Hydroxyoctanoyl-CoA + Nicotinamide adenine dinucleotide | default | 1.1.1.211, 1.1.1.35 | I6J27_13080 or I6J27_03690 | -
3-hydroxyacyl-CoA dehydratase (3-hydroxyoctanoyl-CoA) | (S)-3-Hydroxyoctanoyl-CoA <=> H2O + Trans-Oct-2-enoyl-CoA | default | 4.2.1.17, 4.2.1.74 | I6J27_03695 or I6J27_03705 | -
3-hydroxyacyl-CoA dehydrogenase (3-oxodecanoyl-CoA) | 3-Oxodecanoyl-CoA + H+ + Nicotinamide adenine dinucleotide - reduced <=> (S)-3-Hydroxydecanoyl-CoA + Nicotinamide adenine dinucleotide | default | 1.1.1.211, 1.1.1.35 | I6J27_13080 or I6J27_03690 | -
3-hydroxyacyl-CoA dehydratase (3-hydroxydecanoyl-CoA) | (S)-3-Hydroxydecanoyl-CoA <=> Trans-Dec-2-enoyl-CoA + H2O | default | 4.2.1.17, 4.2.1.74 | I6J27_03695 or I6J27_03705 | -
3-hydroxyacyl-CoA dehydrogenase (3-oxododecanoyl-CoA) | 3-Oxododecanoyl-CoA + H+ + Nicotinamide adenine dinucleotide - reduced <=> (S)-3-Hydroxydodecanoyl-CoA + Nicotinamide adenine dinucleotide | default | 1.1.1.211, 1.1.1.35 | I6J27_13080 or I6J27_03690 | -
3-hydroxyacyl-CoA dehydratase (3-hydroxydodecanoyl-CoA) | (S)-3-Hydroxydodecanoyl-CoA <=> Trans-Dodec-2-enoyl-CoA + H2O | default | 4.2.1.17, 4.2.1.74 | I6J27_03695 or I6J27_03705 | -
3-hydroxyacyl-CoA dehydrogenase (3-oxotetradecanoyl-CoA) | 3-Oxotetradecanoyl-CoA + H+ + Nicotinamide adenine dinucleotide - reduced <=> (S)-3-Hydroxytetradecanoyl-CoA + Nicotinamide adenine dinucleotide | default | 1.1.1.211, 1.1.1.35 | I6J27_13080 or I6J27_03690 | -
3-hydroxyacyl-CoA dehydratase (3-hydroxytetradecanoyl-CoA) | (S)-3-Hydroxytetradecanoyl-CoA <=> H2O + Trans-Tetradec-2-enoyl-CoA | default | 4.2.1.17, 4.2.1.74 | I6J27_03695 or I6J27_03705 | -
3-hydroxyacyl-CoA dehydrogenase (3-oxohexadecanoyl-CoA) | 3-Oxohexadecanoyl-CoA + H+ + Nicotinamide adenine dinucleotide - reduced <=> (S)-3-Hydroxyhexadecanoyl-CoA + Nicotinamide adenine dinucleotide | default | 1.1.1.211, 1.1.1.35 | I6J27_13080 or I6J27_03690 | -
3-hydroxyacyl-CoA dehydratase (3-hydroxyhexadecanoyl-CoA) | (S)-3-Hydroxyhexadecanoyl-CoA <=> H2O + Trans-Hexadec-2-enoyl-CoA | default | 4.2.1.17, 4.2.1.74 | I6J27_03695 or I6J27_03705 | -

Subsystem: Fatty acid degradation